A lipid-related gene of Rattus norvegicus (LIPID MAPS Proteome Database).

Summary: steriod horomone receptor; involved in promoting transcription [RGD, Feb 2006]
Function: Transcriptionally controlled transcription factor. Binds to DNA sites required for the transcription of alpha 1- antitrypsin, apolipoprotein CIII, transthyretin genes and HNF1- alpha. May be essential for development of the liver, kidney and intestine.
Ptm: Acetylation at Lys-458 lowers transcriptional activation by about two-fold
Ptm: Phosphorylation at Ser-313 by AMPK reduces the ability to form homodimers and bind DNA (By similarity). Phosphorylated in the recognition sequence R-R-S-S near the DNA-binding domain; phosphorylation results in decrease in DNA-binding activity. Phosphorylation of HNF4 depends on the diet and is decreased by a carbohydrate-rich diet and is increased by fasting. {ECO:0000250, ECO:0000269 PubMed:9234678}.
Ptm: The N-terminus is blocked.
Similarity: Belongs to the nuclear hormone receptor family. NR2 subfamily
Similarity: Contains 1 nuclear receptor DNA-binding domain
Subcellular Location: Nucleus.
Subunit: Homodimerization is required for HNF4-alpha to bind to its recognition site. Interacts with PER2.
Tissue Specificity: Liver, kidney and intestine.
KEGG pathways: AMPK signaling pathway; Maturity onset diabetes of the young
Reactome pathways: Developmental Biology; Gene Expression; Generic Transcription Pathway; Nuclear Receptor transcription pathway; Regulation of beta-cell development; Regulation of gene expression in beta cells
GO function: DNA binding (IDA); fatty acid binding (IPI); fatty-acyl-CoA binding (IPI); ligand-activated sequence-specific DNA binding RNA polymerase II transcription factor activity (IEA); palmitoyl-CoA hydrolase activity (IDA); protein homodimerization activity (IMP); repressing transcription factor binding (IPI); RNA polymerase II core promoter proximal region sequence-specific DNA binding transcription factor activity involved in positive regulation of transcription (IDA); sequence-specific DNA binding (IMP); sequence-specific DNA binding transcription factor activity (IMP); steroid hormone receptor activity (TAS); transcription factor binding (IPI); zinc ion binding (IEA)
GO process: acyl-CoA metabolic process (IDA); cell-cell junction organization (IDA); cell differentiation (IMP); establishment of tissue polarity (IDA); negative regulation of cell proliferation (IDA); negative regulation of mitotic cell cycle (IDA); negative regulation of peptidyl-tyrosine phosphorylation (IDA); negative regulation of protein import into nucleus, translocation (IDA); negative regulation of sequence-specific DNA binding transcription factor activity (IDA); negative regulation of tyrosine phosphorylation of Stat5 protein (IDA); positive regulation of fatty acid biosynthetic process (IMP); positive regulation of gluconeogenesis (IMP); positive regulation of transcription, DNA-templated (IDA); positive regulation of transcription from RNA polymerase II promoter (IDA); regulation of microvillus assembly (IMP); regulation of transcription, DNA-templated (IDA); response to cAMP (IEP); response to drug (IEP); response to glucose (IDA)
GO component: cytoplasm (IDA); nucleus (IDA); transcription factor complex (IDA)
Domains: Nuclear hormone receptor, ligand-binding; Nuclear hormone receptor, ligand-binding, core; Steroid hormone receptor; Transcription factor COUP; Zinc finger, NHR/GATA-type; Zinc finger, nuclear hormone receptor-type

This is Hnf4a, hepatocyte nuclear factor 4, alpha (Rattus norvegicus).